hh200x50-LEV01.ode (SBML model, repository matthiaskoenig/sbmlutils)

XPP model
This model was converted from XPP ode format to SBML using sbmlutils-0.1.5a6.
# hh200x50-LEV01.ode # Ref: Huang et al., 2009, J Physiol Pharmacol (in press) # 200 e and 50 i HH equations # random applied current, random conductances # to get it started, just set the excitatory synapses # to some random values between 0 and 1 # you will get persistent activity. # here are the HH functions # slowly inactivating K (Kv3.1-encoded) current was included
am(v)=0.1*(v+40)/(1-exp(-(v+40)/10)) bm(v)=4*exp(-(v+65)/18) ah(v)=.07*exp(-(v+65)/20) bh(v)=1/(1+exp(-(v+35)/10)) an(v)=0.01*(v+55)/(1-exp(-(v+55)/10)) bn(v)=0.25*exp(-(v+65)/80) an3(v)=(1/Kn)*(-0.021)*(v+8.3+eta)/(exp(-(v+8.3+eta)/9.8)-1) bn3(v)=(1/Kn)*0.0002*exp(-(V+23.6+eta)/20.7)
# Stimulus protocol ff(t)=heav(t-t_on)*heav(t_off-t) par t_on=20, t_off=200 par Kn=1 % gk3: 7-->4 or 1 par gk3=7 % eta: 0-->10 mV par eta=0
# this is the current for each cell ihh(v,m,h,n,n3,hk)=gna*h*(v-vna)*m^3+gk*(v-vk)*n^4+gk3*(v-vk)*n3^4*hk+gl*(v-vl) # synaptic onset parameters # s' = a(vpre)(1-s)-s/tau ae(x)=ae0/(1+exp(-x/5)) ai(x)=ai0/(1+exp(-x/5)) par ae0=4, ai0=1
# dont recompute the random tables every time a parameter is changed @ autoeval=0
# random synapses - 20 % connectivity table wee % 40000 0 39999 ran(1)<.02 table wei % 10000 0 9999 ran(1)<.02 table wie % 10000 0 9999 ran(1)<.02 table wii % 2500 0 2499 ran(1)<.02 # multiply synapses by weights special see=mmult(200,200,wee,se0) special sei=mmult(200,50,wei,se0) special sie=mmult(50,200,wie,si0) special sii=mmult(50,50,wii,si0) # random currents applied to each cell table r_e % 200 0 199 ran(1)-.5 table r_i % 50 0 49 ran(1)-.5
# parameters par taue=4, taui=10 par vna=50, vk=-80, vl=-49, gna=40, gk=5, gl=0.03 par ie0=6.5, ie1=0 par ii0=0, ii1=0 par gee=0.1, gie=0.1, gii=0.1, gei=0.1 par eex=0, ein=-75
# finally the ODEs ve[0..199]'=ie0*ff(t)+ie1*r_e([j])-ihh(ve[j],me[j],he[j],ne[j],n3e[j],hke[j])-gee*see([j])*(ve[j]-eex)-gie*sie([j])*(ve[j]-ein) vi[0..49]'=ii0+ii1*r_i([j])-ihh(vi[j],mi[j],hi[j],ni[j],n3i[j],hki[j])-gei*sei([j])*(vi[j]-eex)-gii*sii([j])*(vi[j]-ein) # synapses... se[0..199]'=-se[j]/taue+ae(ve[j])*(1-se[j]) si[0..49]'=-si[j]/taui+ai(vi[j])*(1-si[j]) # gating variables me[0..199]'=am(ve[j])*(1-me[j])-bm(ve[j])*me[j] he[0..199]'=ah(ve[j])*(1-he[j])-bh(ve[j])*he[j] ne[0..199]'=an(ve[j])*(1-ne[j])-bn(ve[j])*ne[j] hke[0..199]'=0.0005*(1-hke[j])-0.0014*n3e[j]^4*hke[j] n3e[0..199]'=an3(ve[j])*(1-n3e[j])-bn3(ve[j])*n3e[j] mi[0..49]'=am(vi[j])*(1-mi[j])-bm(vi[j])*mi[j] hi[0..49]'=ah(vi[j])*(1-hi[j])-bh(vi[j])*hi[j] ni[0..49]'=an(vi[j])*(1-ni[j])-bn(vi[j])*ni[j] hki[0..49]'=0.0005*(1-hki[j])-0.0014*n3i[j]^4*hki[j] n3i[0..49]'=an3(vi[j])*(1-n3i[j])-bn3(vi[j])*n3i[j]
# initial data init ve[0..199]=-75 init vi[0..49]=-75 # some numerical settings @ total=200, meth=euler, nout=10, dt=.01 @ xlo=0, xhi=200, yhi=40, ylo=-90 done
This file has been produced by sbmlutils.
Copyright © 2017 Matthias Koenig
Redistribution and use of any part of this model, with or without modification, are permitted provided that the following conditions are met:
Redistributions of this SBML file must retain the above copyright notice, this list of conditions and the following disclaimer.
Redistributions in a different form must reproduce the above copyright notice, this list of conditions and the following disclaimer in the documentation and/or other materials provided with the distribution.


Rules and equations
- (variable not named in the file) = 0.1 * (v + 40) / (1 - exp((-(v + 40)) / 10))
- (variable not named in the file) = 4 * exp((-(v + 65)) / 18)
- (variable not named in the file) = 0.07 * exp((-(v + 65)) / 20)
- (variable not named in the file) = 1 / (1 + exp((-(v + 35)) / 10))
- (variable not named in the file) = 0.01 * (v + 55) / (1 - exp((-(v + 55)) / 10))
- (variable not named in the file) = 0.25 * exp((-(v + 65)) / 80)
- (variable not named in the file) = 1 / Kn * (-0.021) * (v + 8.3 + eta) / (exp((-(v + 8.3 + eta)) / 9.8) - 1)
- (variable not named in the file) = 1 / Kn * 0.0002 * exp((-(V + 23.6 + eta)) / 20.7)
- (variable not named in the file) = heav(t - t_on) * heav(t_off - t)
- (variable not named in the file) = gna * h * (v - vna) * m^3 + gk * (v - vk) * n^4 + gk3 * (v - vk) * n3^4 * hk + gl * (v - vl)
- (variable not named in the file) = ae0 / (1 + exp((-x) / 5))
- (variable not named in the file) = ai0 / (1 + exp((-x) / 5))

Functions
- max(x, y) = {x if x > y; otherwise y}
- min(x, y) = {x if x < y; otherwise y}
- heav(x) = {0 if x < 0; 0.5 if x = 0; 1 if x > 0}

Parameters
t_on = 20; t_off = 200; Kn = 1; gk3 = 7; eta = 0; ae0 = 4; ai0 = 1; taue = 4; taui = 10; vna = 50; vk = -80; vl = -49
gna = 40; gk = 5; gl = 0.03; ie0 = 6.5; ie1 = 0; ii0 = 0; ii1 = 0; gee = 0.1; gie = 0.1; gii = 0.1; gei = 0.1; eex = 0
ein = -75